Pathway figure: Molecular pathways of proliferation, survival and senescence
Paper: Genomic aberrations in spitzoid tumours and their implications for diagnosis, prognosis and therapy. Thomas Wiesner, et al. Pathology. ;48(2):113-131. PMC4817351, F8
Automatic matches of the figure's words to Homo sapiens gene names (unchecked): NTRK1, ROS1, RET, ALK, CDKN2A, PTEN, CDK6, CDK4, MTOR, MDM2, CDK2
Automatic matches of the figure's words to Mus musculus gene names (unchecked): Ntrk1, Ros1, Ret, Alk, ras, Cdkn2a, Pten, Cdk6, Cdk4, Mtor, Mdm2, Cdk2

Caption: Molecular pathways of proliferation, survival and senescence. Extracellular growth factors trigger the dimerisation of receptor tyrosine kinases, leading to autophosphorylation and activation of intracellular signalling cascades such as the MAPK/ERK or the PI3K/AKT/mTOR pathway. Among a variety of other functions, these signalling pathways increase cell proliferation and survival. Many of the components, especially of the MAPK/ERK pathway, show genetic aberrations in spitzoid melanocytic tumours, which lead to a constitutive pathway activation. However, the activation of oncogenic pathways epigenetically de-represses the CDKN2A locus, encoding the proteins p16 and p14. Oncogene activation and cell proliferation may also lead to telomere shortening and increased concentrations of reactive oxygen species (ROS), which causes a DNA-damage response and activates p53 and p21. The signalling cascades of the p16 and p53 pathway converge on the tumour suppressor retinoblastoma (Rb) and on cell cycle inhibitors. After initial cell proliferation, these signalling pathways cause a durable proliferative arrest, termed senescence.
